Pathway: lipoprotein biosynthesis (diacylglyceryl transfer)
Organism: Coxiella burnetii (strain RSA 493 / Nine Mile phase I)

Class: Protein modification

Member: Phosphatidylglycerol--prolipoprotein diacylglyceryl transferase, gene lgt (CBU_1549), UniProt Q83BG0, EC 2.5.1.145
  L-cysteinyl-[prolipoprotein] + a 1,2-diacyl-sn-glycero-3-phospho-(1'-sn-glycerol) = an S-1,2-diacyl-sn-glyceryl-L-cysteinyl-[prolipoprotein] + sn-glycerol 1-phosphate + H(+) [RHEA:56712]
  Location: Cell inner membrane; Multi-pass membrane protein
  Evidence for the pathway: by sequence model
